Translational and Clinical Landscape of SERCA–PLN–DWORF-Targeted Therapies in Heart and Liver
The SERCA–PLN–DWORF axis in cardiometabolic disease: mechanisms and therapeutic perspectives. Ok-Hee Kim, et al. Cardiovasc Diabetol. 2026;25(NA). PMC12814605, F6

Translational and Clinical Landscape of SERCA–PLN–DWORF-Targeted Therapies in Heart and Liver. This figure summarizes the current and emerging therapeutic strategies targeting the PLN–SERCA–DWORF axis across major organ systems. In the heart, AAV1-mediated SERCA2a gene therapy (CUPID trials) has established clinical proof-of-concept and is being extended to HFpEF. DWORF gene therapy remains in preclinical development for advanced heart failure, while PLN-R14del cardiomyopathies are under investigation for ASO and CRISPR-based correction to relieve SERCA inhibition. The small-molecule activator istaroxime has completed phase II trials, showing benefits in acute heart failure. In addition, peptide-based therapeutics are emerging as a versatile modality for direct modulation of SERCA regulatory proteins. Phospho-mimetic PLN inhibitors alleviate diastolic Ca2⁺ clearance defects in HFpEF and diabetic cardiomyopathy, while engineered mini-DWORF analogs competitively displace PLN to enhance SERCA activity in pressure-overload and metabolic heart disease. These peptides provide a protein-level strategy to restore cardiomyocyte Ca2⁺ homeostasis and complement existing gene- and small-molecule approaches. In the liver, FXR agonists (Phase III for NASH) and GLP-1 receptor agonists indirectly enhance SERCA2b activity, alleviating ER stress and metabolic dysfunction. Antifibrotic agents and AAV-based SERCA2b or DWORF gene therapies are being explored for hepatic Ca2⁺ disorders and fibrosis. Safety monitoring includes circulating BiP (GRP78) and biopsy-based ER stress and SERCA2b markers. Collectively, these strategies underscore a multi-organ therapeutic framework centered on restoring Ca2⁺ homeostasis via SERCA activation, PLN suppression, and DWORF augmentation—offering a unified pathway for treating cardiometabolic and fibrotic diseases

Possible Homo sapiens genes, matched automatically to the figure's text: PLN, SMN1, ATP2A2, STRIT1, ATP2A1, ATP2A3, NR1H4, GCG, GLP1R, ZGLP1, AAVS1, HSPA5, GDF10
